Ortholog: phosphomevalonate decarboxylase
KEGG ortholog K17942
Symbol: pmd
EC: 4.1.1.99

Reactions catalysed
* (R)-5-Phosphomevalonate + ATP <=> Isopentenyl phosphate + ADP + Orthophosphate + CO2 (R10561)

Pathways
* Terpenoid backbone biosynthesis (map00900)
* Metabolic pathways (map01100)
* Biosynthesis of secondary metabolites (map01110)

Modules
* C5 isoprenoid biosynthesis, mevalonate pathway, archaea (M00849)

Functional classification
* Enzymes > 4. Lyases > 4.1  Carbon-carbon lyases > 4.1.1  Carboxy-lyases > 4.1.1.99  phosphomevalonate decarboxylase

Cross-references
* COG: COG3407

References
* Vannice JC et al. Identification in Haloferax volcanii of phosphomevalonate decarboxylase and isopentenyl phosphate kinase as catalysts of the terminal enzyme reactions in an  archaeal alternate mevalonate pathway. J Bacteriol 196:1055-63 (2014) doi:10.1128/JB.01230-13
